Alternate Carbon, Ascorbate and Aldarate Metabolism in Pseudomonas putida KT2440
Subsystem of iJN1463, a genome-scale metabolic model of Pseudomonas putida KT2440. It holds 9 reactions and 9 genes.

reaction | equation | compartment | EC | gene rule | PMID
Altronate hydrolase | D-Altronate → 2-Dehydro-3-deoxy-D-gluconate + H2O | cytosol | 4.2.1.7 | PP_2834 | -
2-dehydro-3-deoxygluconokinase | 2-Dehydro-3-deoxy-D-gluconate + ATP → 2-Dehydro-3-deoxy-D-gluconate 6-phosphate + ADP + H+ | cytosol | 2.7.1.45, 2.7.1.178 | kguK [PP_3378] | -
2 5 diketo D gluconate reductase | 2,5-diketo-D-gluconate + H+ + NADPH → 2-Dehydro-D-gluconate + NADP+ | cytosol | - | dkgB [PP_2368] | -
Galacturonate dehydrogenase | D-Galacturonate + H2O + NAD+ ⇌ D-Galactarate + 2 H+ + NADH | cytosol | - | udh [PP_1171] | -
Galactarate dehydratase | D-Galactarate → 5-Dehydro-4-deoxy-D-glucarate + H2O | cytosol | 4.2.1.42 | garD [PP_3601] | -
5 dehydro 4 deoxyglucarate dehydratase   decarboxylating | 5-Dehydro-4-deoxy-D-glucarate + H+ → 2 5 Dioxopentanoate + CO2 + H2O | cytosol | - | kdgD [PP_3599] | -
Ketoglutarate semialdehyde dehydrogenase | 2 5 Dioxopentanoate + H2O + NADP+ ⇌ 2-Oxoglutarate + 2 H+ + NADPH | cytosol | - | PP_3602 or PP_1256 | -
Glucoronate dehydrogenase | D-Glucuronate + H2O + NAD+ ⇌ D-Glucarate + 2 H+ + NADH | cytosol | - | udh [PP_1171] | -
Glucarate dehydratase | D-Glucarate → 5-Dehydro-4-deoxy-D-glucarate + H2O | cytosol | 4.2.1.40 | gudD [PP_4757] | -

Genes: PP_2834, dkgB, garD, udh, gudD, kdgD, kguK, PP_3602, PP_1256